MNXR199202: reaction in the MetaNetX namespace

Reaction: UDP (MNXM1102128) + 3-O-{beta-D-Xyl-(1->3)-[beta-D-Gal-(1->2)]-beta-D-GlcA}-quillaic acid beta-D-Xyl-(1->4)-alpha-L-Rha-(1->2)-beta-D-Fuc ester (MNXM1413217) + H(+) (MNXM1) = UDP-alpha-D-xylose (MNXM1363954) + 3-O-{beta-D-Xyl-(1->3)-[beta-D-Gal-(1->2)]-beta-D-GlcA}-quillaic acid alpha-L-Rha-(1->2)-beta-D-Fuc ester (MNXM1413218)
Mass and charge balanced.
Compounds:
- UDP (MNXM1102128; chebi:58223), C9H11N2O12P2, charge -3, SMILES O=C1C=CN([C@@H]2O[C@H](COP(=O)([O-])OP(=O)([O-])[O-])[C@@H](O)[C@H]2O)C(=O)N1
- 3-O-{beta-D-Xyl-(1->3)-[beta-D-Gal-(1->2)]-beta-D-GlcA}-quillaic acid beta-D-Xyl-(1->4)-alpha-L-Rha-(1->2)-beta-D-Fuc ester (MNXM1413217; chebi:234167), C64H99O32, charge -1, SMILES C[C@@H]1O[C@@H](O[C@H]2[C@H](OC(=O)[C@]34CCC(C)(C)C[C@H]3C3=CC[C@@H]5[C@@]6(C)CC[C@H](O[C@@H]7O[C@H](C(=O)[O-])[C@@H](O)[C@H](O[C@@H]8OC[C@@H](O)[C@H](O)[C@H]8O)[C@H]7O[C@@H]7O[C@H](CO)[C@H](O)[C@H](O)[C@H]7O)[C@@](C)(C=O)[C@@H]6CC[C@@]5(C)[C@]3(C)C[C@H]4O)O[C@H](C)[C@H](O)[C@@H]2O)[C@H](O)[C@H](O)[C@H]1O[C@@H]1OC[C@@H](O)[C@H](O)[C@H]1O
- H(+) (MNXM1; mnx:PROTON), H, charge 1, SMILES [H+]
- UDP-alpha-D-xylose (MNXM1363954; chebi:57632), C14H20N2O16P2, charge -2, SMILES O=C1C=CN([C@@H]2O[C@H](COP(=O)([O-])OP(=O)([O-])O[C@H]3OC[C@@H](O)[C@H](O)[C@H]3O)[C@@H](O)[C@H]2O)C(=O)N1
- 3-O-{beta-D-Xyl-(1->3)-[beta-D-Gal-(1->2)]-beta-D-GlcA}-quillaic acid alpha-L-Rha-(1->2)-beta-D-Fuc ester (MNXM1413218; chebi:234168), C59H91O28, charge -1, SMILES C[C@@H]1O[C@@H](O[C@H]2[C@H](OC(=O)[C@]34CCC(C)(C)C[C@H]3C3=CC[C@@H]5[C@@]6(C)CC[C@H](O[C@@H]7O[C@H](C(=O)[O-])[C@@H](O)[C@H](O[C@@H]8OC[C@@H](O)[C@H](O)[C@H]8O)[C@H]7O[C@@H]7O[C@H](CO)[C@H](O)[C@H](O)[C@H]7O)[C@@](C)(C=O)[C@@H]6CC[C@@]5(C)[C@]3(C)C[C@H]4O)O[C@H](C)[C@H](O)[C@@H]2O)[C@H](O)[C@H](O)[C@H]1O
EC numbers: 2.4.2.-

The same reaction in each source database:
- KEGG R13159: Quillaic acid 3-O-beta-D-xylosyl-1,3-(beta-D-galactosyl-1,2)-beta-D-glucuronide-28-O-alpha-L-rhamnosyl-1,2-beta-D-fucoside + UDP-D-xylose <=> Quillaic acid 3-O-beta-D-xylosyl-1,3-(beta-D-galactosyl-1,2)-beta-D-glucuronide-28-O-beta-D-xylosyl-1,4-alpha-L-rhamnosyl-1,2-beta-D-fucoside + UDP
